Context dependent cancer therapeutic strategies when targeting cGAS or STING
The cGAS Paradox: Contrasting Roles for cGAS-STING Pathway in Chromosomal Instability. Christy Hong, et al. Cells. 2019 Oct;8(10):1228. PMC6830079, F4

Context dependent cancer therapeutic strategies when targeting cGAS or STING. (A) Targeting the tumor suppressor role of cGAS-STING through activation of cGAS-STING signaling by different means to generate cytoplasmic DNA (radiotherapy, chemotherapy, DNA damage response (DDR) inhibitors, and others) promotes immune cell infiltration into tumors and cell death in mitosis. (B) Targeting the oncogenic role of cGAS-STING signaling through cGAS or STING chemical inhibitors could delay tumor progression and suppress metastasis.
